Pathway figure: Diagram of known egg activation pathways in Drosophila, Xenopus, and mouse
Paper: Molecular changes during egg activation. Amber R. Krauchunas, et al. Curr Top Dev Biol. ;102:267-292. PMC3931425, F1
Text mining of the figure suggests these Drosophila melanogaster genes: CaMKII, plx, pix, sra, cort, Apc, apo, gnu, plu, png
Text mining of the figure suggests these Homo sapiens genes: CORT, APC, CDC20
Text mining of the figure suggests these Mus musculus genes: Cort, Apc, Apo, Cdc20

Caption: Diagram of known egg activation pathways in Drosophila, Xenopus, and mouse. See text for references.* and show that the protein patterns observed by 2D- and 1D-gel electrophoresis in activated eggs are regulated by CaMKII and attribute these changes to maternal mRNA recruitment and protein synthesis. However, it can not be ruled out that some of the observed changes are due to post-translational modifications. As such, we have placed “proteome changes” in the pathway to encompass both of these possibilities.
